Organisms with evidence: Triglochin maritima
Source: PlantCyc 17.0

Reactions in order:
1. (R)-3,4-dihydroxymandelonitrile + UDP-α-D-glucose => (R)-3,4-dihydroxymandelonitrile β-D-glucoside + UDP + H+ (EC 2.4.1.178)
   enzyme: UDPG: 3,4-dihydroxymandelonitrile glucosyltransferase [Triglochin maritima], gene not recorded; evidence: PMID 6230992. Note: An enzyme glucosylating both (R)-4-hydroxymandelonitrile and (R)-3,4-dihydroxymandelonitrile to yield the cyanogenic glucosides taxiphyllin (4-HMN) and 3,4-dihydroxymandelonitrile β-D-glucoside (3,4-DHMN), respectively was purified to homogeneity from dark grown seedlings of Triglochin maritima. The glucosyltransferase was an soluble enzyme but appeared to be very efficient in catalyzing the stable β-D-glucosides from the instable respective cyanohydrins, thus working in concord with the 'channeled' membrane-bound cytochrome P450's catalyzing earlier steps in the pathway. The inability to bind the protein to a concavalin A-Sepharose column indicates its non-glycoprotein nature. It was stimulated by higher ionic strength increasing its activity for 4-HMN by 160% and 3,4-DHMN by 20%. The UDPG: 4-hydroxymandelonitrile glucosyltransferase catalyzes both substrates with comparable efficiency indicating to be the only glucosyltransferase for the two potentially different pathways leading to taxiphyllin and 3,4-dihydroxymandelonitrile β-D-glucoside.

Pathway name: 3,4-dihydroxymandelonitrile β-D-glucose biosynthesis

Identifier: PWY-7095
Pathway class: Cyanogenic Glucoside Biosynthesis
Expected taxonomic range: Spermatophyta
References: PMID 22404468, 16667728, 17706731, 6230992

Summary:
Cyanogenic glucosides are involved in the chemical defense system that comprises a vast number of basically all classes of secondary metabolites [PMID 22404468]. In order to avoid self-intoxication cyanogenic glucosides are stored in the vacuole and kept away from activating enzymes such as specific β-glucosidases and α-hydroxynitrile lyases which reside in the cytoplasm or apoplastic space of the cells. Only upon disruption of the tissue by herbivores cyanogenic glucosides and their degrading enzymes come in contact which entails the liberation of hydrogen cyanide [PMID 16667728]. During the biosynthesis of cyanogenic glucosides a metabolon of involved enzymes is in place to improve catalytic efficiency, hence protecting the plant by preventing the release of hydrogen cyanide and other harmful intermediates in the process [PMID 17706731]. The formation of the cyanogenic glucoside 3,4-dihydroxymandelonitrile β-D-glucoside is catalyzed by an multifunctional UDPG:glucosyltransferase which also catalyzes the glucosylation of (R)-4-hydroxymandelonitrile to yield taxiphyllin. Although the occurrence of the 3,4-dihydroxymandelonitrile β-D-glucoside precursor, i.e. (R)-3,4-dihydroxymandelonitrile has not yet been verified its efficient incorporation into triglochinin in Triglochin maritima and Thalictrum aquilegifolium plants has been demonstrated. (R)-3,4-dihydroxymandelonitrile was also the only other substrate accepted by the taxiphyllin-specific UDPG;glucosyltransferase characterized from Triglochin maritima [PMID 6230992]|.
